Organism: Mus musculus
Source: PhosphoSitePlus regulatory sites

Modified sites with a known effect (2):
- K50 acetylation: NLLSVAYkNVVGARR | domain 14-3-3 | function: molecular association, regulation | protein binding: STAR (induced) | PMID 25086053
- S59 phosphorylation: VVGARRSsWRVISSI | domain 14-3-3 | function: molecular association, regulation | protein binding: 14-3-3 gamma (induced) | PMID 25086053

Protein: Ywhag (tyrosine 3-monooxygenase/tryptophan 5-monooxygenase activation protein, gamma polypeptide)
Protein type: Adaptor/scaffold
UniProt: P61982
